Relations of Homo sapiens RETSAT in Comparative Toxicogenomics Database, through Pathway Commons
This database curates links between chemicals and genes. Its gene-to-gene pairs are inferred by rule, often only because both genes are linked to the same chemical, so the cited papers may not show a direct effect.

RETSAT has its expression controlled by INS [PMID 28628672]; PPARG [PMID 16197558].
RETSAT is affected by 2,3,7,8-tetrachlorodibenzodioxine [PMID 15644576, 16960034, 18796159, 20106945, 21632981, 32109520 and 1 more]; 3-isobutyl-1-methyl-7H-xanthine [PMID 28628672]; 4,4'-sulfonyldiphenol [PMID 28628672]; Bisphenol B [PMID 34186270]; FR900359 [PMID 37730182]; acrolein [PMID 32699268]; acrylamide [PMID 32763439]; actinomycin D [PMID 21527772]; aflatoxin B1 [PMID 20106945, 21632981, 21641981, 22100608]; alpha-pinene [PMID 32699268]; aristolochic acid A [PMID 33212167]; benzo[a]pyrene [PMID 20106945, 21632981, 22316170, 27901495]; bisphenol A [PMID 28628672]; bisphenol F [PMID 34186270]; cadmium atom [PMID 35301059]; ciglitazone [PMID 16197558]; cisplatin [PMID 27392435]; cyclosporin A [PMID 19770486, 25562108]; dexamethasone [PMID 25047013, 28628672]; doxorubicin [PMID 29803840]; ethyl methanesulfonate [PMID 23649840]; etoposide [PMID 21527772]; formaldehyde [PMID 23649840]; indometacin [PMID 28628672]; ivermectin [PMID 32959892].
RETSAT is affected by methyl methanesulfonate [PMID 21527772, 23649840]; ozone [PMID 32699268]; paracetamol [PMID 22230336, 33387578]; perfluorononanoic acid [PMID 32588087]; perfluorooctanoic acid [PMID 26879310]; phenobarbital [PMID 35881160]; quercetin [PMID 21632981]; ribonucleotide; sunitinib [PMID 31533062]; temozolomide [PMID 31758290]; valproic acid [PMID 17292431, 23179753, 24535564, 25979313, 37505509]; volatile organic compound [PMID 32699268].